Amino Acid Metabolism in an organism that the file does not name
Subsystem of Published model iCR744, a genome-scale metabolic model of an organism that the file does not name. It holds 2 reactions and 2 genes.
The model file names no subsystems; reactions are grouped by the subsystem or pathway that their identifiers have in BiGG, VMH, KEGG or MetaCyc, so a group may be only a fragment of its pathway.

1. ornithine transacetylase (ORNTAC), EC 2.3.1.35
   acorn + glu-L ⇌ acglu + orn-L  (cytoplasm)
   Genes: Rfer_2910

2. L-alanine dehydrogenase (ALAD_L), EC 1.4.1.1
   ala-L + h2o + nad → h + nadh + nh4 + pyr  (cytoplasm)
   Genes: Rfer_4054

Genes: Rfer_2910, Rfer_4054